MIR1183 (Homo sapiens): relations recorded in Comparative Toxicogenomics Database

MIR1183 is affected by Lactic Acid [PMID 30851411]; Radon [PMID 23294299]; biphenyl-4-amine [PMID 24857880].